# Chloride/bicarbonate exchangers
Class: transporter

Members:
- DRA: SLC26A3 (solute carrier family 26 member 3)
- Pendrin: SLC26A4 (solute carrier family 26 member 4)
- PAT-1: SLC26A6 (solute carrier family 26 member 6)